ICI 198615
Homo sapiens, Comparative Toxicogenomics Database, MeSH C054217

ICI 198615 results in decreased activity of protein:
- CYSLTR1 (PMID 8111568)
